Gamma-glutamyl-gamma-aminobutyraldehyde dehydrogenase (puuC, b1300, UniProt P23883); also called Gamma-Glu-gamma-aminobutyraldehyde dehydrogenase

Organism: Escherichia coli K-12 MG1655
EC: 1.2.1.99, 1.2.1.19, 1.2.1.24
General function: Involved in oxidoreductase activity
Specific function: Involved in the breakdown of putrescine. Was previously shown to have a weak but measurable ALDH enzyme activity that prefers NADP over NAD as coenzyme

Pathways
Arginine and proline metabolism (ec00330)

Reactions
gamma-Glutamyl-gamma-butyraldehyde + NADP + Water => gamma-glutamyl-gamma-aminobutyrate + NADPH + 2 Hydrogen ion
3-hydroxypropionaldehyde + NAD + Water => Hydrogen ion + 3-Hydroxypropanoate + NADH
Aldehyde + NAD(P)(+) + Water => a carboxylate + NAD(P)H

Metabolites
3-Hydroxypropanoate; 4-(Glutamylamino) butanoate; 4-(γ-glutamylamino)butanal; Acetaldehyde; Acetic acid; Aldehyde; gamma-Glutamyl-gamma-butyraldehyde; Hydrogen ion; NAD; NADH; NADP; NADPH; Water

Gene Ontology
Function: catalytic activity; oxidoreductase activity
Process: metabolic process; oxidation reduction

References
PMID 9097039, PMID 9278503, PMID 16738553, PMID 1840553, PMID 15590624